A KEGG ortholog group

Name of this ortholog: ribonucleoprotein PTB-binding 2
KEGG ortholog K25000
Symbol: RAVER2

[Genes in model organisms]
* Homo sapiens (human): RAVER2
* Rattus norvegicus (rat): Raver2
